ykkC-yxkD regulon
Burkholderia xenovorans LB400, RegPrecise 3

Biological process: Multidrug resistance
Regulator family: RF00442
Regulog: ykkC-yxkD - Burkholderia
Regulator type: RNA regulatory element
Size: 7 genes in 2 operons
Method: comparative genomics reconstruction; positions are relative to the first gene's start codon

Regulated operons:
- uctB. Element: CTTAGGGATGCTAGG... at -455 (score 66.6). Genes: uctB (Bxe_B1377): Urea carboxylase-related ABC transporter, periplasmic ligand binding protein.
- amt1-amt2-ucaA-ucaB-uctP-uctA. Element: TCTTCAGGATCGCTA... at -191 (score 69). Genes: amt1 (Bxe_B1382): Urea carboxylase-related aminomethyltransferase (EC 2.1.2.10); amt2 (Bxe_B1383): Urea carboxylase-related aminomethyltransferase (EC 2.1.2.10); ucaA (Bxe_B1384): Urea carboxylase (EC 6.3.4.6) # [Carbamoyl-phosphate synthase large chain (EC 6.3.5.5), ATP binding domain/Biotin carboxylase (EC 6.3.4.14)/Allophanate hydrolase 2 subunit 2 (EC 3.5.1.54)/Allophanate hydrolase 2 subunit 1 (EC 3.5.1.54)/Biotin carboxyl ...; ucaB (Bxe_B1385): Allophanate hydrolase (EC 3.5.1.54); uctP (Bxe_B1386): Urea carboxylase-related ABC transporter, inner membrane subunit; uctA (Bxe_B1387): Urea carboxylase-related ABC transporter, ATPase protein.
